Curated chemical-gene interactions, Comparative Toxicogenomics Database
Organism: Felis catus

Effects on cell and tissue processes:
- the compound results in decreased vasoconstriction, in Brain, Arteries (PMID 6431830)

Compound: Nimodipine (MeSH D009553)
